compound 2 [PMID: 21105727]
Type: synthetic organic

Targets:
1. mGlu2 receptor [GRM2] (allosteric modulator, negative; pKi 6.0; human; PMID 21105727)
2. mGlu2 receptor [GRM2] (allosteric modulator, negative; pIC50 6.1; human; PMID 21105727)
3. mGlu3 receptor [GRM3] (allosteric modulator, positive; pEC50 4.9; human; PMID 21105727)